Ortholog: ATP-dependent RNA helicase DDX21
KEGG ortholog K16911
Symbol: DDX21
EC: 5.6.2.7

[Functional classification]
- KEGG Orthology (KO) > Brite Hierarchies > Protein families: genetic information processing > Ribosome biogenesis
- KEGG Orthology (KO) > Brite Hierarchies > Protein families: genetic information processing > Chromosome and associated proteins
- Enzymes > 5. Isomerases > 5.6  Isomerases altering macromolecular conformation > 5.6.2  Enzymes altering nucleic acid conformation > 5.6.2.7  DEAD-box RNA helicase
- Ribosome biogenesis > Eukaryotic type > Pre-60S particles > Helicases
- Chromosome and associated proteins > Eukaryotic type > Chromatin remodeling factors > B-WICH complex

[Genes in model organisms]
- Homo sapiens (human): DDX21
- Mus musculus (house mouse): Ddx21
- Arabidopsis thaliana (thale cress): PRH75
- Rattus norvegicus (rat): Ddx21
- Danio rerio (zebrafish): ddx21
- Oryza sativa japonica (Japanese rice): 4347610

[Cross-references]
- GO: 0003724

[References]
- Westermarck J et al. The DEXD/H-box RNA helicase RHII/Gu is a co-factor for c-Jun-activated transcription. EMBO J 21:451-60 (2002) doi:10.1093/emboj/21.3.451
